RHEA:60064: a 3beta-hydroxy-4beta-formyl-4alpha-methylsteroid + NADH + O2 = a 3beta-hydroxy-4alpha-methylsteroid-4beta-carboxylate + NAD(+) + H2O

Left side:
- a 3beta-hydroxy-4beta-formyl-4alpha-methylsteroid [3β-hydroxy-4β-formyl-4α-methylsteroid]: CHEBI:143568; formula C21H33O2R, charge 0; SMILES *C1CCC2C3CCC4C(C)(CC[C@H](O)[C@]4(C)C=O)C3CCC12C
- NADH [NADH(2−)]: CHEBI:57945; formula C21H27N7O14P2, charge -2; SMILES NC(=O)C1=CN([C@@H]2O[C@H](COP(=O)([O-])OP(=O)([O-])OC[C@H]3O[C@@H](n4cnc5c(N)ncnc54)[C@H](O)[C@@H]3O)[C@@H](O)[C@H]2O)C=CC1
- O2 [dioxygen]: CHEBI:15379; formula O2, charge 0; SMILES O=O
Right side:
- a 3beta-hydroxy-4alpha-methylsteroid-4beta-carboxylate [3β-hydroxy-4α-methylsteroid-4β-carboxylate]: CHEBI:143569; formula C21H32O3R, charge -1; SMILES *C1CCC2C3CCC4C(C)(CC[C@H](O)[C@]4(C)C(=O)[O-])C3CCC12C
- NAD(+) [NAD(1−)]: CHEBI:57540; formula C21H26N7O14P2, charge -1; SMILES NC(=O)c1ccc[n+]([C@@H]2O[C@H](COP(=O)([O-])OP(=O)([O-])OC[C@H]3O[C@@H](n4cnc5c(N)ncnc54)[C@H](O)[C@@H]3O)[C@@H](O)[C@H]2O)c1
- H2O [water]: CHEBI:15377; formula H2O, charge 0; SMILES O
Reaction SMILES (left to right): *C1CCC2C3CCC4C(C)(CC[C@H](O)[C@]4(C)C=O)C3CCC12C.NC(=O)C1=CN([C@@H]2O[C@H](COP(=O)([O-])OP(=O)([O-])OC[C@H]3O[C@@H](N4C=NC5=C4N=CN=C5N)[C@H](O)[C@@H]3O)[C@@H](O)[C@H]2O)C=CC1.O=O>>*C1CCC2C3CCC4C(C)(CC[C@H](O)[C@]4(C)C(=O)[O-])C3CCC12C.NC(=O)C1=CC=C[N+]([C@@H]2O[C@H](COP(=O)([O-])OP(=O)([O-])OC[C@H]3O[C@@H](N4C=NC5=C4N=CN=C5N)[C@H](O)[C@@H]3O)[C@@H](O)[C@H]2O)=C1.[H]O[H]
Status: approved, chemically balanced.
Cross-references: MetaCyc RXN-20108; KEGG R12359
Comment: RHEA:60064 part of RHEA:60048
General form of 1 reaction(s):
- 4beta-formylmethyl-4alpha-methyl-5alpha-cholesta-8,24-dien-3beta-ol + NADH + O2 = 4beta-carboxy-4alpha-methyl-5alpha-cholesta-8,24-dien-3beta-ol + NAD(+) + H2O (RHEA:60080)

Enzymes curated in Swiss-Prot (1 proteins, 1 organisms):
- Methylococcus capsulatus (strain ATCC 33009 / NCIMB 11132 / Bath): sdmA, 4beta-methylsterol monooxygenase (Q60A55; experimental; PMID:29784781)

Literature: PMID:29784781
